DNAJC8: innate immunity interactions
Curated in InnateDB. Organism: Homo sapiens.

- APP interacts with DNAJC8 (physical association). protein array, PMID 21832049
- IKBKG interacts with DNAJC8 (physical association). protein array, PMID 20098747
- Phosphorylation of DNAJC8 by SRPK1 (phosphorylation reaction; SRPK1 as enzyme, DNAJC8 as enzyme target). protein kinase assay, PMID 23602568